Tetrahydrofolate interconversion in Lactobacillus delbrueckii subsp. bulgaricus (strain ATCC 11842 / DSM 20081 / BCRC 10696 / JCM 1002 / NBRC 13953 / NCIMB 11778 / NCTC 12712 / WDCM 00102 / Lb 14)

Class: One-carbon metabolism

Member: Formate--tetrahydrofolate ligase, gene fhs (Ldb1020), UniProt Q1GA94, EC 6.3.4.3
  (6S)-5,6,7,8-tetrahydrofolate + formate + ATP = (6R)-10-formyltetrahydrofolate + ADP + phosphate [RHEA:20221]
  Evidence for the pathway: by sequence model
Member: Bifunctional protein FolD, gene folD (Ldb1425), UniProt Q1G9H1, EC 1.5.1.5, 3.5.4.9
  (6R)-5,10-methylene-5,6,7,8-tetrahydrofolate + NADP(+) = (6R)-5,10-methenyltetrahydrofolate + NADPH [RHEA:22812]
  (6R)-5,10-methenyltetrahydrofolate + H2O = (6R)-10-formyltetrahydrofolate + H(+) [RHEA:23700]
  Evidence for the pathway: by sequence model
